Bungay2006_FollicularFluid (BioModels BIOMD0000000333)

Organism: Homo sapiens
Publication: PMID 16838084
Annotated as: GO:0007596

This model is from the article:
Modelling thrombin generation in human ovarian follicular fluid
Bungay Sharene D., Gentry Patricia A., Gentry Rodney D. Bulletin of Mathematical BiologyVolume 68, Issue 8, 12 July 2006, Pages 2283-302 16838084,
Abstract:
A mathematical model is constructed to study thrombin production in human ovarian follicular fluid. The model results show that the amount of thrombin that can be produced in ovarian follicular fluid is much lower than that in blood plasma, failing to reach the level required for fibrin formation, and thereby supporting the hypothesis that in follicular fluid thrombin functions to initiate cellular activities via intracellular signalling receptors. It is also concluded that the absence of the amplification pathway to thrombin production in follicular fluid is a major factor in restricting the amount of thrombin that can be produced. Titration of the initial concentrations of the various reactants in the model lead to predictions for the amount of tissue factor and phospholipid that is required to maintain thrombin production in the follicle, as well as to the conclusion that tissue factor pathway inhibitor has little effect on the time that thrombin generation is sustained. Numerical experiments to determine the effect of factor V, which is at a much reduced level in follicular fluid compared to plasma, and thrombomodulin, illustrate the importance for further experimental work to determine values for several parameters that have yet to be reported in the literature.

Compartments: Cell (size 1)

Species
- II_f: initial 1174.5; PR:000007299; BTO:0004383
- II_l: initial 0; CHEBI:50967; PR:000007299
- mIIa_f: initial 0; BTO:0004383; PR:000007299
- mIIa_l: initial 0; PR:000007299; CHEBI:50967
- V_f: initial 1.75; PR:000007300; BTO:0004383
- V_l: initial 0; PR:000007300; CHEBI:50967
- Va_f: initial 0; PR:000007300; BTO:0004383
- Va_l: initial 0; PR:000007300; CHEBI:50967
- VII_f: initial 7.6; PR:000007301; BTO:0004383
- VII_l: initial 0; PR:000007301; CHEBI:50967
- VIIa_f: initial 0.1; PR:000007301; BTO:0004383
- VIIa_l: initial 0; PR:000007301; CHEBI:50967
- X_f: initial 142.85; PR:000007294; BTO:0004383
- X_l: initial 0; PR:000007294; CHEBI:50967
- Xa_f: initial 0; PR:000007294; BTO:0004383
- Xa_l: initial 0; PR:000007294; CHEBI:50967
- APC_f: initial 0; PR:000013261; BTO:0004383
- APC_l: initial 0; PR:000013261; CHEBI:50967
- PS_f: initial 116; PR:000013269; BTO:0004383
- PS_l: initial 0; PR:000013269; CHEBI:50967
- Vai_f: initial 0; PR:000007300; BTO:0004383
- Vai_l: initial 0; PR:000007300; CHEBI:50967
- PC_f: initial 66; PR:000013261; BTO:0004383
- PC_l: initial 0; PR:000013261; CHEBI:50967
- TF_l: initial 0.0182; PR:000001940; CHEBI:50967
- TF_VIIa_l: initial 0; PR:000007301; PR:000001940; CHEBI:50967
- TF_VII_l: initial 0; PR:000007301; PR:000001940; CHEBI:50967
- TF_VIIa_X_l: initial 0; PR:000007301; PR:000007294; PR:000001940; CHEBI:50967
- TF_VIIa_Xa_l: initial 0; PR:000007301; PR:000007294; PR:000001940; CHEBI:50967
- TF_VII_Xa_l: initial 0; PR:000007301; PR:000007294; PR:000001940; CHEBI:50967
- Xa_Va_l: initial 0; PR:000007300; PR:000007294; CHEBI:50967
- V_Xa_l: initial 0; PR:000007300; PR:000007294; CHEBI:50967
- IIa_f: initial 0; PR:000007299; BTO:0004383
- V_IIa_l: initial 0; PR:000007299; PR:000007300; CHEBI:50967
- Xa_Va_II_l: initial 0; PR:000007299; PR:000007300; PR:000007294; CHEBI:50967
- Xa_Va_mIIa_l: initial 0; PR:000007299; PR:000007300; PR:000007294; CHEBI:50967
- APC_PS_l: initial 0; PR:000013261; PR:000013269; CHEBI:50967
- TFPI_f: initial 12.3; PR:000016279; BTO:0004383
- AT_f: initial 4721; PR:000003252; BTO:0004383
- IIa_AT_f: initial 0; PR:000007299; PR:000003252; BTO:0004383
- TFPI_Xa_l: initial 0; PR:000007294; PR:000016279; CHEBI:50967
- TFPI_Xa_TF_VIIa_l: initial 0; PR:000007301; PR:000007294; PR:000016279; PR:000001940; CHEBI:50967
- APC_PS_Va_l: initial 0; PR:000007300; PR:000013261; PR:000013269; CHEBI:50967
- Xa_AT_f: initial 0; PR:000007294; PR:000003252; BTO:0004383
- VII_Xa_l: initial 0; PR:000007301; PR:000007294; CHEBI:50967
- V_mIIa_l: initial 0; PR:000007299; PR:000007300; CHEBI:50967
- TM_l: initial 1; PR:000002105; CHEBI:50967
- IIa_TM_l: initial 0; PR:000007299; PR:000002105; CHEBI:50967
- IIa_TM_PC_l: initial 0; PR:000007299; PR:000013261; PR:000002105; CHEBI:50967
- mIIa_AT_l: initial 0; PR:000007299; PR:000003252; CHEBI:50967
- LIPID: initial 170000; CHEBI:18059
- alpha2M_l: initial 364; PR:000024845; CHEBI:50967
- alpha2M_IIa_l: initial 0; PR:000007299; PR:000024845; CHEBI:50967
- alpha2M_Xa_l: initial 0; PR:000024845; PR:000007294; CHEBI:50967

Reactions
1. Factor II lipid binding: II_f + 100 LIPID => II_l
   rate = compartment * (konII * II_f * LIPID / nva - koffII * II_l)
   GO:0008289
2. Factor mIIa lipid binding: mIIa_f + 100 LIPID => mIIa_l
   rate = compartment * (konmIIa * mIIa_f * LIPID / nva - koffmIIa * mIIa_l)
   GO:0008289
3. Factor V lipid binding: V_f + 100 LIPID => V_l
   rate = compartment * (konV * V_f * LIPID / nva - koffV * V_l)
   GO:0008289
4. Factor Va lipid binding: Va_f + 100 LIPID => Va_l
   rate = compartment * (konVa * Va_f * LIPID / nva - koffVa * Va_l)
   GO:0008289
5. Factor VII lipid binding: VII_f + 100 LIPID => VII_l
   rate = compartment * (konVII * VII_f * LIPID / nva - koffVII * VII_l)
   GO:0008289
6. Factor VIIa lipid binding: VIIa_f + 100 LIPID => VIIa_l
   rate = compartment * (konVIIa * VIIa_f * LIPID / nva - koffVIIa * VIIa_l)
   GO:0008289
7. Factor X lipid binding: X_f + 100 LIPID => X_l
   rate = compartment * (konX * X_f * LIPID / nva - koffX * X_l)
   GO:0008289
8. Factor Xa lipid binding: Xa_f + 100 LIPID => Xa_l
   rate = konXa * Xa_f * LIPID / nva - koffXa * Xa_l
   GO:0008289
9. APC lipid binding: APC_f + 100 LIPID => APC_l
   rate = compartment * (konAPC * APC_f * LIPID / nva - koffAPC * APC_l)
   GO:0008289
10. PS lipid binding: PS_f + 100 LIPID => PS_l
   rate = compartment * (konPS * PS_f * LIPID / nva - koffPS * PS_l)
   GO:0008289
11. Factor Vai lipid binding: Vai_f + 100 LIPID => Vai_l
   rate = compartment * (konVai * Vai_f * LIPID / nva - koffVai * Vai_l)
   GO:0008289
12. PC lipid binding: PC_f + 100 LIPID => PC_l
   rate = compartment * (konPC * PC_f * LIPID / nva - koffPC * PC_l)
   GO:0008289
13. TF_VIIa binding (non-covalent binding): VIIa_l + TF_l => TF_VIIa_l
   rate = compartment * (k1 * TF_l * VIIa_l - k2 * TF_VIIa_l)
14. TF_VII binding (non-covalent binding): VII_l + TF_l => TF_VII_l
   rate = compartment * (k3 * TF_l * VII_l - k4 * TF_VII_l)
15. X_TF_VIIa complex formation (protein complex formation): X_l + TF_VIIa_l => TF_VIIa_X_l
   rate = compartment * (k8 * TF_VIIa_l * X_l - k9 * TF_VIIa_X_l)
16. Factor X activation (stimulation): TF_VIIa_X_l => TF_VIIa_Xa_l
   rate = compartment * k10 * TF_VIIa_X_l
17. Factor Xa release (dissociation): TF_VIIa_Xa_l => Xa_l + TF_VIIa_l
   rate = compartment * k75 * TF_VIIa_Xa_l
18. Xa_TF_VII binding (non-covalent binding): Xa_l + TF_VII_l => TF_VII_Xa_l
   rate = compartment * (k11 * TF_VII_l * Xa_l - k12 * TF_VII_Xa_l)
19. TF_VII activation (stimulation): TF_VII_Xa_l => Xa_l + TF_VIIa_l
   rate = compartment * k13 * TF_VII_Xa_l
20. Va_Xa binding (non-covalent binding): Va_l + Xa_l => Xa_Va_l
   rate = compartment * (k16 * Xa_l * Va_l - k17 * Xa_Va_l)
21. V_Xa binding (non-covalent binding): Xa_l + V_l => V_Xa_l
   rate = compartment * (k21 * V_l * Xa_l - k22 * V_Xa_l)
22. Factor V activation (stimulation): V_Xa_l => Xa_l + Va_l
   rate = compartment * k23 * V_Xa_l
23. R11 (non-covalent binding): IIa_f + V_l => V_IIa_l
   rate = compartment * (k27 * V_l * IIa_f - k28 * V_IIa_l)
24. R11b (dissociation): V_IIa_l => IIa_f + Va_l
   rate = compartment * k29 * V_IIa_l
25. R13 (non-covalent binding): II_l + Xa_Va_l => Xa_Va_II_l
   rate = compartment * (k33 * Xa_Va_l * II_l - k34 * Xa_Va_II_l)
26. R14 (non-covalent binding): mIIa_l + Xa_Va_l => Xa_Va_mIIa_l
   rate = compartment * (k35 * Xa_Va_l * mIIa_l - k36 * Xa_Va_mIIa_l)
27. R15 (stimulation): Xa_Va_II_l => Xa_Va_mIIa_l
   rate = compartment * k37 * Xa_Va_II_l
28. R15b (dissociation): Xa_Va_mIIa_l => IIa_f + Xa_Va_l + 100 LIPID
   rate = compartment * k38 * Xa_Va_mIIa_l
29. R16 (non-covalent binding): Xa_l + VII_l => VII_Xa_l
   rate = compartment * (k39 * VII_l * Xa_l - k40 * VII_Xa_l)
30. R16b (dissociation): VII_Xa_l => Xa_l + VIIa_l
   rate = compartment * k41 * VII_Xa_l
31. R19 (non-covalent binding): Va_l + APC_PS_l => APC_PS_Va_l
   rate = compartment * (k48 * APC_PS_l * Va_l - k49 * APC_PS_Va_l)
32. R19b (dissociation): APC_PS_Va_l => Vai_l + APC_PS_l
   rate = compartment * k50 * APC_PS_Va_l
33. R20 (non-covalent binding): Xa_f + TFPI_f => TFPI_Xa_l
   rate = compartment * (k51 * TFPI_f * Xa_f - k52 * TFPI_Xa_l)
34. R21 (non-covalent binding): TF_VIIa_l + TFPI_Xa_l => TFPI_Xa_TF_VIIa_l
   rate = compartment * (k53 * TFPI_Xa_l * TF_VIIa_l - k54 * TFPI_Xa_TF_VIIa_l)
35. R23 (non-covalent binding): AT_f + Xa_f => Xa_AT_f
   rate = compartment * k56 * Xa_f * AT_f
36. R24 (non-covalent binding): AT_f + IIa_f => IIa_AT_f
   rate = compartment * k57 * IIa_f * AT_f
37. R25 (non-covalent binding): mIIa_l + V_l => V_mIIa_l
   rate = compartment * (k58 * V_l * mIIa_l - k59 * V_mIIa_l)
38. R25b (dissociation): V_mIIa_l => mIIa_l + Va_l
   rate = compartment * k60 * V_mIIa_l
39. R27 (non-covalent binding): TM_l + IIa_f => IIa_TM_l
   rate = compartment * (k64 * IIa_f * TM_l - k65 * IIa_TM_l)
40. R28 (non-covalent binding): PC_l + IIa_TM_l => IIa_TM_PC_l
   rate = compartment * (k66 * IIa_TM_l * PC_l - k67 * IIa_TM_PC_l)
41. R28b (dissociation): IIa_TM_PC_l => APC_l + IIa_TM_l
   rate = compartment * k68 * IIa_TM_PC_l
42. R29 (non-covalent binding): AT_f + mIIa_f => mIIa_AT_l
   rate = compartment * k69 * mIIa_f * AT_f
43. R30 (non-covalent binding): PS_l + APC_l => APC_PS_l
   rate = compartment * (k70 * APC_l * PS_l - k71 * APC_PS_l)
44. R33 (non-covalent binding): alpha2M_l + IIa_f => alpha2M_IIa_l
   rate = compartment * k77 * alpha2M_l * IIa_f
45. R34 (non-covalent binding): alpha2M_l + Xa_f => alpha2M_Xa_l
   rate = compartment * k78 * alpha2M_l * Xa_f

Parameters
konII = 0.0043; nva = 100; koffII = 1; konmIIa = 0.05; koffmIIa = 0.475; konV = 0.05; koffV = 0.145; konVa = 0.057; koffVa = 0.17; konVII = 0.05; koffVII = 0.66; konVIIa = 0.05
koffVIIa = 0.227; konX = 0.01; koffX = 1.9; konXa = 0.029; koffXa = 3.3; konAPC = 0.05; koffAPC = 3.5; konPS = 0.05; koffPS = 0.2; konVai = 0.057; koffVai = 0.17; konPC = 0.05
koffPC = 11.5; k1 = 0.5; k2 = 0.005; k3 = 0.005; k4 = 0.005; k8 = 0.1; k9 = 32.5; k10 = 1.5; k11 = 0.05; k12 = 44.8; k13 = 15.2; k16 = 1
k17 = 1; k21 = 0.1; k22 = 1; k23 = 0.043; k27 = 0.1; k28 = 6.94; k29 = 0.23; k33 = 0.1; k34 = 100; k35 = 0.1; k36 = 66; k37 = 13
k38 = 15; k39 = 0.05; k40 = 44.8; k41 = 15.2; k48 = 0.1; k49 = 1.6; k50 = 0.4; k51 = 0.016; k52 = 0.00033; k53 = 0.01; k54 = 0.0011; k56 = 2.3e-06
k57 = 6.83e-06; k58 = 0.1; k59 = 6.94; k60 = 1.035; k64 = 1; k65 = 0.5; k66 = 0.1; k67 = 6.4; k68 = 3.6; k69 = 6.83e-06; k70 = 0.1; k71 = 0.5
k75 = 1; k77 = 2.5e-06; k78 = 1.4e-06